Reaction: Butanoyl-CoA + 2-Butenoate <-> Butanoate + Crotonoyl-CoA (SABIO-RK)
MetaNetX Reaction: MNXR130272

Clostridium sp.: butyrate---acetoacetate CoA-transferase (EC 2.8.3.9). Source: Butyryl-CoA:Acetoacetate CoA-transferase from a Lysine-fermenting Clostridium (PMID 624727).
  Butanoyl-CoA + 2-Butenoate => Crotonoyl-CoA + Butanoate; rate law Ping Pong; pH 7, 25 °C; concentration(2-Butenoate) 0.01 M, Km(Butanoyl-CoA) 2.3e-05 M, Vmax 0.001117 katal g^-1